Curated chemical-gene interactions, Comparative Toxicogenomics Database
Organism: Gallus gallus

The compound results in decreased activity of protein:
- DBH (PMID 6420938)

Compound: ferbam (MeSH C011251)
